Schematic model of gallic acid-induced apoptosis pathway in primary cultured murine lung fibroblasts
Gallic Acid Induces a Reactive Oxygen Species-Provoked c-Jun NH2-Terminal Kinase-Dependent Apoptosis in Lung Fibroblasts. Chiu-Yuan Chen, et al. Evid Based Complement Alternat Med. 2013;2013:613950. PMC3590506, F6

Schematic model of gallic acid-induced apoptosis pathway in primary cultured murine lung fibroblasts. Incubation of fibroblasts with gallic acid activated ROS-mediated DNA damage signaling pathway by triggering both JNK and ATM-dependent activation of p53. The transcriptional activation of p53 upregulated the proapoptotic molecules, such as PUMA and Fas, consequently leading to apoptotic cell death.

Automatic matches of the figure's words to Mus musculus gene names (unchecked): Fas, oh, Atm
